Macropinosomes formation
Type: phenotype
Organism: Homo sapiens
Identifier: SIGNOR-PH227

Targets:
1. Macropinosomes formation (phenotype) up-regulates Early macropinosomes (phenotype). PMID 33722976